One subsystem of iSynCJ816, a genome-scale metabolic model of Synechocystis sp. PCC 6803: 1 reaction and 1 gene.
The model file names no subsystems; reactions are grouped by the subsystem or pathway that their identifiers have in BiGG, VMH, KEGG or MetaCyc, so a group may be only a fragment of its pathway.

- 2 1,2-Diacyl-3-beta-D-galactosyl-sn-glycerol (n-C16) -> 1,2-Diacyl-sn-glycerol (dihexadecanoyl, n-C16:0) + Digalactosyl-diacylglycerol(n-C16) in the cytosol. Galactolipid galactosyltransferase(16:0/16:0), encoded by SGL_RS09310.

Subsystem: Galactoglycerolipid metabolism